# hsa-miR-517a-3p

Organism: Homo sapiens
Source: miRTarBase
Content: experimentally tested microRNA to target interactions; genes are those of the organism named

Repressed targets with strong evidence (2):
- PTK2B (protein tyrosine kinase 2 beta): Luciferase reporter assay, Microarray, qRT-PCR, Western blot; PMID 23142219
- TNIP1 (TNFAIP3 interacting protein 1): Luciferase reporter assay (site CCCUGGAUAGCUAUUUGCACGAA); PMID 23448136

Weak evidence from HITS-CLIP, PMID 22927820 (1):
- HNRNPU (heterogeneous nuclear ribonucleoprotein U)

Weak evidence from HITS-CLIP, PMID 23706177 (1):
ZNF431

Weak evidence from HITS-CLIP, PMID 23824327 (2):
NACC2, THAP2

Weak evidence from PAR-CLIP, HITS-CLIP, PMID 21572407 (1):
DBN1

Weak evidence from PAR-CLIP, PMID 21572407 (1):
DNAJC28

Weak evidence from PAR-CLIP, PMID 22012620 (1):
USP1

Weak evidence from PAR-CLIP, PMID 23446348 (1):
- NUP42 (nucleoporin 42)

Weak evidence from PAR-CLIP, PMID 23592263 (1):
EFHD2

Weak evidence from PAR-CLIP, PMID 26701625 (1):
- RUSF1 (RUS family member 1)

Weak evidence from PAR-CLIP, PMID 27292025 (1):
THOC5
